Segawa Syndrome
Source: PathBank, through Pathway Commons. Organism: Homo sapiens.
Genes (8): AKR1B1, CBR1, DHFR, GCH1, GCHFR, PTS, QDPR, SPR
Small molecules (15): 1-hydroxy-2-Oxopropyl tetrahydropterin; 2,5-diamino-6-ribosylamino-4(3H)pyrimidinone 5'-triphosphate; 5,6,7,8-tetrahydrobiopterin; 6-lactoyl-5,6,7,8-tetrahydropterin; 7,8-dihydrobiopterin; 7,8-dihydroneopterin; 7,8-dihydroneopterin 3'-triphosphate; DNA containing guanine; GTP; Sepiapterin; dyspropterin; formic acid; nucleoside 5'-triphoshate(3-); triphosphoric acid; water
Pathway Commons derived these pairs by rule from the database's reactions. Any PMIDs belong to those reactions, and may not test the pair.

Binary relations derived from the pathway's reactions:
- Each of AKR1B1, CBR1 catalyses a step that precedes the step catalysed by SPR.
- DHFR catalyses a step that precedes the step catalysed by CBR1, SPR.
- GCH1 catalyses a step that precedes the step catalysed by PTS [PMID 2500984, 3536512, 7563095, 7663943, 8068008, 8137809 and 3 more].
- GCHFR catalyses a step that precedes the step catalysed by PTS [PMID 3536512, 7563095, 7663943, 8068008, 8137809, 8307017 and 1 more].
- PTS catalyses a step that precedes the step catalysed by AKR1B1, CBR1; SPR [PMID 1883349, 3536512, 7563095, 8137809, 8307017, 10531334 and 2 more].
- SPR catalyses a step that precedes the step catalysed by DHFR [PMID 18511317, 19666465]; QDPR [PMID 7317032, 8304110].
- 5,6,7,8-tetrahydrobiopterin is consumed under control of DHFR, QDPR.
- water is consumed under control of GCH1 [PMID 2500984, 7663943, 8068008]; GCHFR [PMID 7663943, 8068008].
- Each of GTP, nucleoside 5'-triphoshate(3-), 2,5-diamino-6-ribosylamino-4(3H)pyrimidinone 5'-triphosphate is consumed under control of GCH1, GCHFR.
- 7,8-dihydroneopterin is consumed under control of CBR1, SPR.
- 6-lactoyl-5,6,7,8-tetrahydropterin is consumed under control of SPR [PMID 8304110].
- dyspropterin is consumed under control of AKR1B1, CBR1; SPR [PMID 1883349, 10727395, 14729142].
- 1-hydroxy-2-Oxopropyl tetrahydropterin is consumed under control of SPR.
- 7,8-dihydroneopterin 3'-triphosphate is consumed under control of PTS.
- 5,6,7,8-tetrahydrobiopterin is used to produce 7,8-dihydrobiopterin, 7,8-dihydroneopterin.
- Each of water, GTP is used to produce formic acid, nucleoside 5'-triphoshate(3-).
- 7,8-dihydroneopterin is used to produce DNA containing guanine, Sepiapterin.
- 6-lactoyl-5,6,7,8-tetrahydropterin is used to produce 5,6,7,8-tetrahydrobiopterin [PMID 1883349]; 1-hydroxy-2-Oxopropyl tetrahydropterin, Sepiapterin.
- dyspropterin is used to produce 6-lactoyl-5,6,7,8-tetrahydropterin [PMID 1883349, 2511841]; 1-hydroxy-2-Oxopropyl tetrahydropterin.
- 1-hydroxy-2-Oxopropyl tetrahydropterin is used to produce 6-lactoyl-5,6,7,8-tetrahydropterin.
- 7,8-dihydroneopterin 3'-triphosphate is used to produce dyspropterin, triphosphoric acid.
- nucleoside 5'-triphoshate(3-) is used to produce 2,5-diamino-6-ribosylamino-4(3H)pyrimidinone 5'-triphosphate, formic acid.
- AKR1B1 controls production of 6-lactoyl-5,6,7,8-tetrahydropterin.
- CBR1 controls production of 6-lactoyl-5,6,7,8-tetrahydropterin, Sepiapterin.
- DHFR controls production of 7,8-dihydroneopterin.
- Each of GCH1, GCHFR controls production of 2,5-diamino-6-ribosylamino-4(3H)pyrimidinone 5'-triphosphate, 7,8-dihydroneopterin 3'-triphosphate, formic acid, nucleoside 5'-triphoshate(3-).
- PTS controls production of dyspropterin [PMID 3536512, 7563095, 8137809, 8307017, 10531334, 10727395]; triphosphoric acid.
- QDPR controls production of 7,8-dihydrobiopterin.
- SPR controls production of 5,6,7,8-tetrahydrobiopterin [PMID 1883349, 10727395, 14729142]; 1-hydroxy-2-Oxopropyl tetrahydropterin, 6-lactoyl-5,6,7,8-tetrahydropterin, Sepiapterin.
- water reacts with GTP.
- Found in complexes with one another: GCH1, GCHFR.